Compound: (+)-cis-Sabinol
KEGG compound C02213
Also called: Sabinol

Properties
  Formula: C10H16O
  Exact mass: 152.1201
  Mol weight: 152.23

Reactions
  (+)-cis-Sabinol + NAD+ <=> (+)-Sabinone + NADH + H+ (R03745, EC 1.1.1.228)
  (+)-Sabinene + NADPH + H+ + Oxygen <=> (+)-cis-Sabinol + NADP+ + H2O (R09935, EC 1.14.13.153)

Classification
  Lipids > PR  Prenol lipids > PR01 Isoprenoids > PR0102 C10 isoprenoids (monoterpenes) > PR010212 Bicyclic monoterpenoids
  Phytochemical compounds > Terpenoids > Monoterpenoids (C10) > Cyclic monoterpenes

Cross-references
  CAS: 471-16-9
  PubChem: 5280
  LIPIDMAPS: LMPR0102060023
  KNApSAcK: C00000831
  NIKKAJI: J12.020K
